MNXR188363: mannosyl acyl transferase

Reaction: hexadecanoyl-CoA (MNXM1106160) + Phosphatidylinositol mannoside (tuberculosis) (MNXM162771) = a 1,2-diacyl-sn-glycero-3-phospho-[alpha-D-6-acyl-mannopyranosyl-(1<->6)-D-myo-inositol] (MNXM7024) + CoA (MNXM727276)
Not balanced or not checked.
Compounds:
- hexadecanoyl-CoA (MNXM1106160; chebi:57379), C37H62N7O17P3S, charge -4, SMILES CCCCCCCCCCCCCCCC(=O)SCCNC(=O)CCNC(=O)[C@H](O)C(C)(C)COP(=O)([O-])OP(=O)([O-])OC[C@H]1O[C@@H](N2C=NC3=C2N=CN=C3N)[C@H](O)[C@@H]1OP(=O)([O-])[O-]
- Phosphatidylinositol mannoside (tuberculosis) (MNXM162771; biggM:PIM1)
- a 1,2-diacyl-sn-glycero-3-phospho-[alpha-D-6-acyl-mannopyranosyl-(1<->6)-D-myo-inositol] (MNXM7024; chebi:88053), C18H25O19P*3, charge -1, SMILES [*]C(=O)OC[C@H](COP(=O)([O-])O[C@H]1[C@H](O)[C@@H](O)[C@H](O)[C@@H](O)[C@H]1O[C@H]1O[C@H](COC([*])=O)[C@@H](O)[C@H](O)[C@@H]1O)OC([*])=O
- CoA (MNXM727276; chebi:57287), C21H32N7O16P3S, charge -4, SMILES CC(C)(COP(=O)([O-])OP(=O)([O-])OC[C@H]1O[C@@H](N2C=NC3=C2N=CN=C3N)[C@H](O)[C@@H]1OP(=O)([O-])[O-])[C@@H](O)C(=O)NCCC(=O)NCCS

The same reaction in each source database:
- BiGG MANAT1: Coenzyme A + Acyl phosphatidylinositol mannoside (tuberculosis) = Palmitoyl-CoA (n-C16:0CoA) + Phosphatidylinositol mannoside (tuberculosis)
- ModelSEED rxn10764 (mannosyl acyl transferase; MANAT1): Palmitoyl-CoA + phosphatidylinositol mannoside (tuberculosis) = CoA + acyl phosphatidylinositol mannoside (tuberculosis)
